MNXR151630: 4 oxalocrotonate decarboxylase p xylene

Reaction: CO2 (MNXM13) + 2-Hydroxy-cis-hex-2,4-dienoate (MNXM728639) = 2-oxo-5-methyl-cis-muconate (MNXM736139)
Not balanced or not checked.
Compounds:
- CO2 (MNXM13; chebi:16526), CO2, charge 0, SMILES O=C=O
- 2-Hydroxy-cis-hex-2,4-dienoate (MNXM728639; biggM:2hchd)
- 2-oxo-5-methyl-cis-muconate (MNXM736139; biggM:2omcm)
EC numbers: 4.1.1.77 (2-oxo-3-hexenedioate decarboxylase)

The same reaction in each source database:
- BiGG 4OD2 (4 oxalocrotonate decarboxylase p xylene): CO2 CO2 + 2-Hydroxy-cis-hex-2,4-dienoate = H+ + 2-oxo-5-methyl-cis-muconate
